Biosynthesis of secondary metabolites in Corynebacterium striatum (part 1 of 2)
Subsystem of iCstr1197FB23 (BioModels MODEL2304270003), a genome-scale metabolic model of Corynebacterium striatum. It holds 203 reactions and 211 genes.

1. L-aminoadipate-semialdehyde dehydrogenase (NADH), EC 1.2.1.31
   L 2 Aminoadipate 6 semialdehyde + H2O + NAD+ → L 2 Aminoadipate + 2 H+ + NADH  (default)
   Genes: I6J27_12855

2. 2 aminoadipate transaminase, EC 2.6.1.39
   2 Oxoadipate + L-Glutamate ⇌ L 2 Aminoadipate + 2-Oxoglutarate  (default)
   Genes: I6J27_02120

3. Acetylornithine transaminase, EC 2.6.1.11
   N2-Acetyl-L-ornithine + 2-Oxoglutarate ⇌ N-Acetyl-L-glutamate 5-semialdehyde + L-Glutamate  (default)
   Genes: I6J27_09135

4. N-acetyl-g-glutamyl-phosphate reductase, EC 1.2.1.38
   N-Acetyl-L-glutamate 5-semialdehyde + NADP+ + Phosphate ⇌ N-Acetyl-L-glutamyl 5-phosphate + H+ + NADPH  (default)
   Genes: I6J27_09120

5. N-acetylglutamate synthase, EC 2.3.1.1
   Acetyl-CoA + L-Glutamate → N-Acetyl-L-glutamate + CoA + H+  (default)

6. Acetylglutamate kinase, EC 2.7.2.8
   N-Acetyl-L-glutamate + ATP → N-Acetyl-L-glutamyl 5-phosphate + ADP  (default)
   Genes: I6J27_09130

7. Aspartate transaminase, EC 2.6.1.1
   2-Oxoglutarate + L-Aspartate ⇌ L-Glutamate + Oxaloacetate  (default)
   Genes: I6J27_12850 or I6J27_04475

8. Glutamate 5-kinase, EC 2.7.2.11
   ATP + L-Glutamate → ADP + L-Glutamate 5-phosphate  (default)
   Genes: I6J27_06300

9. Glutamate-5-semialdehyde dehydrogenase, EC 1.2.1.41
   L-Glutamate 5-phosphate + H+ + NADPH → L-Glutamate 5-semialdehyde + NADP+ + Phosphate  (default)
   Genes: I6J27_06350

10. Glutamyl-tRNA synthetase, EC 6.1.1.17, 6.1.1.24
   ATP + L-Glutamate + TRNA (Glu) → AMP + L-Glutamyl-tRNA(Glu) + Diphosphate  (default)
   Genes: I6J27_10200 or I6J27_02170

11. Glutamyl-tRNA reductase, EC 1.2.1.70
   L-Glutamyl-tRNA(Glu) + H+ + NADPH → L-Glutamate 1-semialdehyde + NADP+ + TRNA (Glu)  (default)
   Genes: I6J27_00950

12. Glutamate-1-semialdehyde aminotransferase, EC 5.4.3.8
   L-Glutamate 1-semialdehyde ⇌ 5-Amino-4-oxopentanoate  (default)
   Genes: I6J27_00865

13. Porphobilinogen synthase, EC 4.2.1.24
   2 5-Amino-4-oxopentanoate → 2 H2O + H+ + Porphobilinogen  (default)
   Genes: I6J27_00935

14. Hydroxymethylbilane synthase, EC 2.5.1.61, 4.3.1.8
   H2O + 4 Porphobilinogen → Hydroxymethylbilane + 4 Ammonium  (default)
   Genes: I6J27_00945

15. Uroporphyrinogen-III synthase, EC 4.2.1.75
   Hydroxymethylbilane → H2O + Uroporphyrinogen III  (default)
   Genes: I6J27_00940

16. Uroporphyrinogen methyltransferase, EC 2.1.1.107
   2 S-Adenosyl-L-methionine + Uroporphyrinogen III → 2 S-Adenosyl-L-homocysteine + Dihydrosirohydrochlorin + H+  (default)
   Genes: I6J27_12650

17. Sirohydrochlorin dehydrogenase (NAD), EC 1.3.1.76
   Dihydrosirohydrochlorin + NAD+ → 2 H+ + NADH + Sirohydrochlorin  (default)
   Genes: I6J27_12650

18. Sirohydrochlorin ferrochelatase, EC 4.99.1.4
   Fe2+ + Sirohydrochlorin → 2 H+ + Siroheme C42H36FeN4O16  (default)
   Genes: I6J27_12650 or I6J27_12660

19. Uroporphyrinogen decarboxylase (uroporphyrinogen III), EC 4.1.1.37
   4 H+ + Uroporphyrinogen III → 4 CO2 + Coproporphyrinogen III  (default)
   Genes: I6J27_00920

20. Coproporphyrinogen oxidase (O2 required), EC 1.3.3.3
   Coproporphyrinogen III + 2 H+ + O2 → 2 CO2 + 2 H2O + Protoporphyrinogen IX  (default)
   Genes: I6J27_06610

21. Oxygen Independent coproporphyrinogen-III oxidase, EC 1.3.98.3, 1.3.99.22
   2 S-Adenosyl-L-methionine + Coproporphyrinogen III → 2 CO2 + 2 5'-Deoxyadenosine + 2 L-Methionine + Protoporphyrinogen IX  (default)
   Genes: I6J27_06610

22. Methionine adenosyltransferase, EC 2.5.1.6
   ATP + H2O + L-Methionine → S-Adenosyl-L-methionine + Phosphate + Diphosphate  (default)
   Genes: I6J27_09935

23. Homocysteine S-methyltransferase, EC 2.1.1.10
   S-Adenosyl-L-methionine + L-Homocysteine → S-Adenosyl-L-homocysteine + H+ + L-Methionine  (default)
   Genes: I6J27_07325 or I6J27_13070

24. Histidinol-phosphate transaminase, EC 2.6.1.9
   L-Glutamate + 3-(Imidazol-4-yl)-2-oxopropyl phosphate → 2-Oxoglutarate + L-Histidinol phosphate  (default)
   Genes: I6J27_07565 or I6J27_02415

25. Isoleucine transaminase, EC 2.6.1.42
   2-Oxoglutarate + L-Isoleucine ⇌ (S)-3-Methyl-2-oxopentanoate + L-Glutamate  (default)
   Genes: I6J27_07170

26. Leucine transaminase, EC 2.6.1.42, 2.6.1.6, 2.6.1.67
   2-Oxoglutarate + L-Leucine ⇌ 4-Methyl-2-oxopentanoate + L-Glutamate  (default)
   Genes: I6J27_07170

27. Phenylalanine transaminase, EC 2.6.1.1, 2.6.1.5, 2.6.1.57, 2.6.1.9
   2-Oxoglutarate + L-Phenylalanine ⇌ L-Glutamate + Phenylpyruvate  (default)
   Genes: I6J27_12850 or I6J27_13525 or I6J27_04475

28. Phosphoserine transaminase, EC 2.6.1.52
   3-Phosphohydroxypyruvate + L-Glutamate → 2-Oxoglutarate + O-Phospho-L-serine  (default)
   Genes: I6J27_12175

29. 2-succinyl-5-enolpyruvyl-6-hydroxy-3-cyclohexene-1-carboxylate synthase, EC 2.2.1.9
   2-Oxoglutarate + H+ + Isochorismate → 2-succinyl-5-enolpyruvyl-6-hydroxy-3-cyclohexene-1-carboxylate + CO2  (default)
   Genes: I6J27_00730

30. 2-succinyl-6-hydroxy-2,4-cyclohexadiene 1-carboxylate synthase, EC 4.2.99.20
   2-succinyl-5-enolpyruvyl-6-hydroxy-3-cyclohexene-1-carboxylate → 2-Succinyl-6-hydroxy-2,4-cyclohexadiene-1-carboxylate + Pyruvate  (default)
   Genes: I6J27_00730

31. O-succinylbenzoate-CoA synthase, EC 4.2.1.113
   2-Succinyl-6-hydroxy-2,4-cyclohexadiene-1-carboxylate → H2O + O-Succinylbenzoate  (default)

32. O-succinylbenzoate-CoA ligase, EC 6.2.1.26
   ATP + CoA + O-Succinylbenzoate → AMP + Diphosphate + O-Succinylbenzoyl-CoA  (default)
   Genes: I6J27_00745 and I6J27_00790

33. 2-aceto-2-hydroxybutanoate synthase, EC 2.2.1.6
   2-Oxobutanoate + H+ + Pyruvate → (S)-2-Aceto-2-hydroxybutanoate + CO2  (default)
   Genes: I6J27_10370 or I6J27_10375 or I6J27_12730

34. Acetolactate synthase, EC 2.2.1.6
   H+ + 2 Pyruvate → (S)-2-Acetolactate + CO2  (default)
   Genes: I6J27_12730 or (I6J27_10370 and I6J27_10375)

35. Acetolactate decarboxylase, EC 4.1.1.5
   (S)-2-Acetolactate + H+ → R Acetoin + CO2  (default)
   Genes: I6J27_13170

36. 1-deoxy-D-xylulose 5-phosphate synthase, EC 2.2.1.7
   Glyceraldehyde 3-phosphate + H+ + Pyruvate → CO2 + 1-deoxy-D-xylulose 5-phosphate  (default)
   Genes: I6J27_08630

37. 1-deoxy-D-xylulose reductoisomerase, EC 1.1.1.267
   1-deoxy-D-xylulose 5-phosphate + H+ + NADPH → 2-C-methyl-D-erythritol 4-phosphate + NADP+  (default)
   Genes: I6J27_07925

38. 2-C-methyl-D-erythritol 4-phosphate cytidylyltransferase, EC 2.7.7.60
   2-C-methyl-D-erythritol 4-phosphate + CTP + H+ → 4-(cytidine 5'-diphospho)-2-C-methyl-D-erythritol + Diphosphate  (default)
   Genes: I6J27_05055

39. 4-(cytidine 5'-diphospho)-2-C-methyl-D-erythritol kinase, EC 2.7.1.148
   4-(cytidine 5'-diphospho)-2-C-methyl-D-erythritol + ATP → 2-phospho-4-(cytidine 5'-diphospho)-2-C-methyl-D-erythritol + ADP + H+  (default)
   Genes: I6J27_11745

40. 2-C-methyl-D-erythritol 2,4-cyclodiphosphate synthase, EC 4.6.1.12
   2-phospho-4-(cytidine 5'-diphospho)-2-C-methyl-D-erythritol → 2-C-methyl-D-erythritol 2,4-cyclodiphosphate + CMP  (default)
   Genes: I6J27_05060

41. L-lactate dehydrogenase, EC 1.1.1.27
   L-Lactate + NAD+ ⇌ H+ + NADH + Pyruvate  (default)
   Genes: I6J27_04060

42. Pyruvate dehydrogenase, EC 1.2.1.51, 1.2.4.1, 1.8.1.4, 2.3.1.12
   CoA + NAD+ + Pyruvate → Acetyl-CoA + CO2 + NADH  (default)
   Genes: (I6J27_07155 and I6J27_06910) or (I6J27_07155 and I6J27_01255 and I6J27_06910)

43. Acetyl-CoA C-acetyltransferase, EC 2.3.1.9
   2 Acetyl-CoA ⇌ Acetoacetyl-CoA + CoA  (default)
   Genes: I6J27_13075 or I6J27_03700

44. 3-hydroxyacyl-CoA dehydrogenase (acetoacetyl-CoA), EC 1.1.1.35
   Acetoacetyl-CoA + H+ + NADH ⇌ (S)-3-Hydroxybutanoyl-CoA + NAD+  (default)
   Genes: I6J27_03690

45. 3-hydroxyacyl-CoA dehydratase (3-hydroxybutanoyl-CoA), EC 4.2.1.150, 4.2.1.17, 4.2.1.55
   (S)-3-Hydroxybutanoyl-CoA ⇌ Crotonoyl-CoA + H2O  (default)
   Genes: I6J27_03695 or I6J27_03705

46. 3-hydroxyacyl-CoA dehydrogenase (acetoacetyl-CoA), EC 1.1.1.35
   (S)-3-Hydroxybutanoyl-CoA + NAD+ → Acetoacetyl-CoA + H+ + NADH  (default)
   Genes: I6J27_03690

47. Acetyl-CoA carboxylase, EC 6.4.1.2
   Acetyl-CoA + ATP + Bicarbonate → ADP + H+ + Malonyl CoA + Phosphate  (default)
   Genes: I6J27_13050 or I6J27_13290

48. Citrate synthase, EC 2.3.3.1, 2.3.3.16, 2.3.3.3
   Acetyl-CoA + H2O + Oxaloacetate → Citrate + CoA + H+  (default)
   Genes: I6J27_12170

49. 2-isopropylmalate synthase, EC 2.3.3.13
   3-Methyl-2-oxobutanoate + Acetyl-CoA + H2O → 3-Carboxy-3-hydroxy-4-methylpentanoate + CoA + H+  (default)
   Genes: I6J27_02070

50. 2-isopropylmalate hydratase, EC 4.2.1.33
   2-Isopropylmaleate + H2O ⇌ 3-Carboxy-3-hydroxy-4-methylpentanoate  (default)
   Genes: I6J27_10080 and I6J27_10085

51. Serine O-acetyltransferase, EC 2.3.1.30
   Acetyl-CoA + L-Serine ⇌ O-Acetyl-L-serine + CoA  (default)
   Genes: I6J27_05395

52. Cysteine synthase, EC 2.5.1.47, 2.5.1.65
   O-Acetyl-L-serine + Hydrogen sulfide → Acetate + L-Cysteine  (default)
   Genes: I6J27_05400

53. Succinyl-CoA:acetate CoA transferase, EC 2.8.3.18
   Acetate + Succinyl-CoA ⇌ Acetyl-CoA + Succinate  (default)
   Genes: I6J27_05325

54. Succinyl-CoA synthetase (ADP-forming), EC 6.2.1.5
   ATP + CoA + Succinate ⇌ ADP + Phosphate + Succinyl-CoA  (default)
   Genes: I6J27_05325 or (I6J27_03195 and I6J27_03200)

55. Homoserine O-succinyltransferase, EC 2.3.1.46
   L-Homoserine + Succinyl-CoA → CoA + O-Succinyl-L-homoserine  (default)

56. O-succinylhomoserine lyase (L-cysteine), EC 2.5.1.48
   L-Cysteine + O-Succinyl-L-homoserine → L-Cystathionine + H+ + Succinate  (default)
   Genes: I6J27_05835

57. Cystathionine b-lyase, EC 4.4.1.8
   L-Cystathionine + H2O → L-Homocysteine + Ammonium + Pyruvate  (default)
   Genes: I6J27_06505

58. Methionine synthase, EC 2.1.1.13
   5-Methyltetrahydrofolate + L-Homocysteine → L-Methionine + 5,6,7,8-Tetrahydrofolate  (default)
   Genes: I6J27_03135

59. Phosphoribosylaminoimidazolecarboxamide formyltransferase, EC 2.1.2.3
   10-Formyltetrahydrofolate + 5-Amino-1-(5-Phospho-D-ribosyl)imidazole-4-carboxamide ⇌ 5-Formamido-1-(5-phospho-D-ribosyl)imidazole-4-carboxamide + 5,6,7,8-Tetrahydrofolate  (default)
   Genes: I6J27_11960

60. IMP cyclohydrolase, EC 2.1.2.3, 3.5.4.10
   H2O + IMP ⇌ 5-Formamido-1-(5-phospho-D-ribosyl)imidazole-4-carboxamide  (default)
   Genes: I6J27_11960

61. Phosphoribosylglycinamide formyltransferase, EC 2.1.2.2
   10-Formyltetrahydrofolate + N1-(5-Phospho-D-ribosyl)glycinamide ⇌ N2-Formyl-N1-(5-phospho-D-ribosyl)glycinamide + H+ + 5,6,7,8-Tetrahydrofolate  (default)
   Genes: I6J27_11965 or I6J27_04695

62. Glycine hydroxymethyltransferase, reversible, EC 2.1.2.1
   L-Serine + 5,6,7,8-Tetrahydrofolate ⇌ Glycine + H2O + 5,10-Methylenetetrahydrofolate  (default)
   Genes: I6J27_11415

63. Glycine Cleavage System, EC 1.4.4.2, 1.8.1.4, 2.1.2.10
   Glycine + NAD+ + 5,6,7,8-Tetrahydrofolate → CO2 + 5,10-Methylenetetrahydrofolate + NADH + Ammonium  (default)
   Genes: I6J27_07135 or I6J27_07140 or I6J27_07145 or (I6J27_07135 and I6J27_07145)

64. Glycine cleavage system, cytosol, EC 1.4.4.2, 1.8.1.4, 2.1.2.10
   CO2 + 5,10-Methylenetetrahydrofolate + NADH + Ammonium → Glycine + NAD+ + 5,6,7,8-Tetrahydrofolate  (default)
   Genes: I6J27_07140

65. Phosphoribosylglycinamide synthase, EC 6.3.4.13
   ATP + Glycine + 5-Phospho-beta-D-ribosylamine ⇌ ADP + N1-(5-Phospho-D-ribosyl)glycinamide + H+ + Phosphate  (default)
   Genes: I6J27_05180

66. GAR transformylase-T, EC 2.1.2.-
   ATP + Formate + N1-(5-Phospho-D-ribosyl)glycinamide → ADP + N2-Formyl-N1-(5-phospho-D-ribosyl)glycinamide + H+ + Phosphate  (default)
   Genes: I6J27_04695

67. 3-methyl-2-oxobutanoate hydroxymethyltransferase, EC 2.1.2.11
   3-Methyl-2-oxobutanoate + H2O + 5,10-Methylenetetrahydrofolate → 2-Dehydropantoate + 5,6,7,8-Tetrahydrofolate  (default)
   Genes: I6J27_06210

68. 2-dehydropantoate 2-reductase, EC 1.1.1.169
   2-Dehydropantoate + H+ + NADPH → NADP+ + (R)-Pantoate  (default)
   Genes: I6J27_04975

69. Pantothenate synthase, EC 6.3.2.1
   Beta-Alanine + ATP + (R)-Pantoate → AMP + H+ + (R)-Pantothenate + Diphosphate  (default)
   Genes: I6J27_04970 or I6J27_06205

70. 5 methyltetrahydropteroyltriglutamate homocysteine S methyltransferase, EC 2.1.1.14
   L-Homocysteine + 5 Methyltetrahydropteroyltri L glutamate C25H36N8O12 → Tetrahydropteroyltri L glutamate C24H34N8O12 + L-Methionine  (default)
   Genes: I6J27_03135

71. Valine-pyruvate aminotransferase, EC 2.6.1.66
   3-Methyl-2-oxobutanoate + L-Alanine ⇌ Pyruvate + L-Valine  (default)
   Genes: I6J27_13525

72. Valine transaminase, EC 2.6.1.42, 2.6.1.6
   2-Oxoglutarate + L-Valine ⇌ 3-Methyl-2-oxobutanoate + L-Glutamate  (default)
   Genes: I6J27_07170

73. Tyrosine transaminase, EC 2.6.1.1, 2.6.1.5, 2.6.1.57, 2.6.1.9
   2-Oxoglutarate + L-Tyrosine ⇌ 3-(4-Hydroxyphenyl)pyruvate + L-Glutamate  (default)
   Genes: I6J27_12850 or I6J27_13525 or I6J27_04475

74. Phosphoserine phosphatase (L-serine), EC 3.1.3.3
   H2O + O-Phospho-L-serine → Phosphate + L-Serine  (default)
   Genes: I6J27_09710 or (I6J27_00960 and I6J27_03060 and I6J27_05545)

75. L-serine deaminase, EC 4.3.1.15, 4.3.1.17, 4.3.1.19
   L-Serine → Ammonium + Pyruvate  (default)
   Genes: I6J27_08380 or I6J27_08845

76. Tryptophan synthase (indoleglycerol phosphate), EC 4.2.1.20
   C'-(3-Indolyl)-glycerol 3-phosphate + L-Serine → Glyceraldehyde 3-phosphate + H2O + L-Tryptophan  (default)
   Genes: I6J27_03415 or (I6J27_03410 and I6J27_03415)

77. Glyceraldehyde-3-phosphate dehydrogenase, EC 1.2.1.12, 1.2.1.59
   Glyceraldehyde 3-phosphate + NAD+ + Phosphate ⇌ 3-Phospho-D-glyceroyl phosphate + H+ + NADH  (default)
   Genes: I6J27_09860 or I6J27_11630

78. Phosphoglycerate kinase, EC 2.7.2.3
   3-Phospho-D-glycerate + ATP ⇌ 3-Phospho-D-glyceroyl phosphate + ADP  (default)
   Genes: I6J27_09855

79. Transaldolase, EC 2.2.1.2
   Glyceraldehyde 3-phosphate + Sedoheptulose 7-phosphate ⇌ D-Erythrose 4-phosphate + D-Fructose 6-phosphate  (default)
   Genes: I6J27_09825

80. 3-deoxy-D-arabino-heptulosonate 7-phosphate synthetase, EC 2.5.1.54
   D-Erythrose 4-phosphate + H2O + Phosphoenolpyruvate → 2-Dehydro-3-deoxy-D-arabino-heptonate 7-phosphate + Phosphate  (default)
   Genes: I6J27_07275

81. 3-dehydroquinate synthase, EC 4.2.3.4
   2-Dehydro-3-deoxy-D-arabino-heptonate 7-phosphate → 3-Dehydroquinate + Phosphate  (default)
   Genes: I6J27_08965

82. 3-dehydroquinate dehydratase, irreversible, EC 4.2.1.10
   3-Dehydroquinate → 3-Dehydroshikimate + H2O  (default)
   Genes: I6J27_04635 or I6J27_08970

83. Shikimate dehydrogenase, EC 1.1.1.25, 1.1.1.282
   3-Dehydroshikimate + H+ + NADPH ⇌ NADP+ + Shikimate  (default)
   Genes: I6J27_08945

84. Shikimate kinase, EC 2.7.1.71
   ATP + Shikimate → ADP + H+ + Shikimate 5-phosphate  (default)
   Genes: I6J27_08960

85. 3-phosphoshikimate 1-carboxyvinyltransferase, EC 2.5.1.19
   Phosphoenolpyruvate + Shikimate 5-phosphate ⇌ 5-O-(1-Carboxyvinyl)-3-phosphoshikimate + Phosphate  (default)
   Genes: I6J27_12560

86. Chorismate synthase, EC 4.2.3.5
   5-O-(1-Carboxyvinyl)-3-phosphoshikimate → Chorismate + Phosphate  (default)
   Genes: I6J27_08955

87. Anthranilate synthase, EC 4.1.3.27
   Chorismate + L-Glutamine → Anthranilate + L-Glutamate + H+ + Pyruvate  (default)
   Genes: I6J27_03430 or (I6J27_03425 and I6J27_03435) or (I6J27_03430 and I6J27_03435)

88. Anthranilate phosphoribosyltransferase, EC 2.4.2.18
   Anthranilate + 5-Phospho-alpha-D-ribose 1-diphosphate → Diphosphate + N-(5-Phospho-D-ribosyl)anthranilate  (default)
   Genes: I6J27_03425 or I6J27_03430

89. Phosphoribosylanthranilate isomerase (irreversible), EC 5.3.1.24
   N-(5-Phospho-D-ribosyl)anthranilate → 1-(2-Carboxyphenylamino)-1-deoxy-D-ribulose 5-phosphate  (default)
   Genes: I6J27_07590 or I6J27_03420

90. Indole-3-glycerol-phosphate synthase, EC 4.1.1.48
   1-(2-Carboxyphenylamino)-1-deoxy-D-ribulose 5-phosphate + H+ → C'-(3-Indolyl)-glycerol 3-phosphate + CO2 + H2O  (default)
   Genes: I6J27_07615 or I6J27_03420 or I6J27_03430

91. Tryptophan synthase (indoleglycerol phosphate), EC 4.1.2.8, 4.2.1.20
   C'-(3-Indolyl)-glycerol 3-phosphate → Glyceraldehyde 3-phosphate + Indole  (default)
   Genes: I6J27_03415 or (I6J27_03410 and I6J27_03415)

92. Transketolase, EC 2.2.1.1
   D-Erythrose 4-phosphate + D-Xylulose 5-phosphate ⇌ D-Fructose 6-phosphate + Glyceraldehyde 3-phosphate  (default)
   Genes: I6J27_09820

93. Mannose-6-phosphate isomerase, EC 5.3.1.8
   D-Mannose 6-phosphate ⇌ D-Fructose 6-phosphate  (default)
   Genes: I6J27_12640

94. Triose-phosphate isomerase, EC 5.3.1.1
   Dihydroxyacetone phosphate ⇌ Glyceraldehyde 3-phosphate  (default)
   Genes: I6J27_09850

95. Tryptophan synthase (indole), EC 4.2.1.122, 4.2.1.20
   Indole + L-Serine → H2O + L-Tryptophan  (default)
   Genes: I6J27_03415 or (I6J27_03410 and I6J27_03415)

96. Chorismate mutase, EC 5.4.99.5
   Chorismate → Prephenate  (default)
   Genes: I6J27_12010

97. Prephenate dehydrogenase, EC 1.3.1.12
   NAD+ + Prephenate → 3-(4-Hydroxyphenyl)pyruvate + CO2 + NADH  (default)
   Genes: I6J27_02260

98. Prephenate dehydratase, EC 4.2.1.51, 4.2.1.91
   H+ + Prephenate → CO2 + H2O + Phenylpyruvate  (default)
   Genes: I6J27_04090

99. Isochorismate synthase, EC 5.4.4.2
   Chorismate ⇌ Isochorismate  (default)
   Genes: I6J27_10245

100. Salicylate synthase, EC 4.2.99.21
   Isochorismate → Pyruvate + Salicylate  (default)

101. Histidinol-phosphatase, EC 3.1.3.15
   H2O + L-Histidinol phosphate → L-Histidinol + Phosphate  (default)
   Genes: I6J27_07570 or I6J27_12370

102. Malate dehydrogenase, EC 1.1.1.299, 1.1.1.37
   L-Malate + NAD+ ⇌ H+ + NADH + Oxaloacetate  (default)
   Genes: I6J27_06200 or I6J27_06525

103. Phosphoenolpyruvate carboxykinase (GTP), EC 4.1.1.32
   GTP + Oxaloacetate → CO2 + GDP + Phosphoenolpyruvate  (default)
   Genes: I6J27_04355